A biochemical reaction

Equation:
Butanoic acid + NAD+ <=> 2-Butenoate + NADH + H+

Compounds:
NAD+ (C00003, C21H28N7O14P2)
NADH (C00004, C21H29N7O14P2)
H+ (C00080, H)
Butanoic acid (C00246, C4H8O2)
2-Butenoate (C01771, C4H6O2)

Substrate-product pairs:
NAD+ / NADH (RC00001)
Butanoic acid / 2-Butenoate (RC00582)

Name of this reaction: butanoate:NAD+ delta2-oxidoreductase
KEGG reaction R01689

Enzymes:
2-enoate reductase (EC 1.3.1.31)

Cross-references:
RHEA: 10203
